LINC01249 (Homo sapiens): relations recorded in Comparative Toxicogenomics Database

LINC01249 is affected by 4,4'-sulfonyldiphenol [PMID 33476716].